# KAT5 (lysine acetyltransferase 5)

Organism: Homo sapiens
Source: CollecTRI2
Regulator class: DNA-binding transcription factor
Content: signed links from curated resources and from text mining of abstracts (ExTRI2); counts in brackets are statements of an increase or a decrease

Activated targets (75):
- ABCB1 (ATP binding cassette subfamily B member 1): ExTRI2; PMID 27295567
- ABL1 (ABL proto-oncogene 1, non-receptor tyrosine kinase): ExTRI2; PMID 21781306
- AKT1 (AKT serine/threonine kinase 1): ExTRI2; PMID 35383533
- APBB1 (amyloid beta precursor protein binding family B member 1): ExTRI2 (2 up, 0 down); PMID 33938178, 12888553, 32843577
- AR (androgen receptor): ExTRI2 (5 up, 0 down); PMID 11994312, 19909775, 18451177, 36060957, 31671779
- ATM (ATM serine/threonine kinase): ExTRI2 (24 up, 0 down); PMID 16603769, 35788947, 34621741, 21403922, 18397884, 25673709, 29549519, 28477118 and 10 more
- BAX (BCL2 associated X, apoptosis regulator): ExTRI2 (2 up, 1 down); PMID 18499675, 17189187, 19308289, 16835243
- BBC3 (BCL2 binding component 3): ExTRI2 (9 up, 0 down); PMID 23775119, 25544752, 17189187, 29335245, 21658600, 30414319, 25858503
- BCL2 (BCL2 apoptosis regulator): ExTRI2; PMID 29335245
- BRCA1 (BRCA1 DNA repair associated): ExTRI2; PMID 28634400
- CALD1 (caldesmon 1): ExTRI2; PMID 26291311
- CASP3 (caspase 3): ExTRI2; PMID 31489246
- CD274 (CD274 molecule): ExTRI2 (3 up, 0 down); PMID 35392432
- CD82 (CD82 molecule): ExTRI2; PMID 15592452, 12150997
- CDC25A (cell division cycle 25A): ExTRI2; PMID 29435417
- CDC42 (cell division cycle 42): ExTRI2; PMID 35525269
- CDK1 (cyclin dependent kinase 1): ExTRI2 (2 up, 0 down); PMID 21324423
- CDK2 (cyclin dependent kinase 2): ExTRI2; PMID 33541412
- CDKN1A (cyclin dependent kinase inhibitor 1A): ExTRI2 (5 up, 2 down); PMID 18499675, 16601686, 15310756, 20351180, 21320693, 23238566
- CEBPA (CCAAT enhancer binding protein alpha): ExTRI2 (2 up, 0 down); PMID 18239623
- CHEK2 (checkpoint kinase 2): ExTRI2 (2 up, 0 down); PMID 29435417, 16705183
- COL2A1 (collagen type II alpha 1 chain): ExTRI2, Pavlidis2021 (3 up, 0 down); PMID 18390577, 22215151
- E2F1 (E2F transcription factor 1): ExTRI2; PMID 22159227
- ERCC1 (ERCC excision repair 1, endonuclease non-catalytic subunit): TRRUST; PMID 22159227
- ESR1 (estrogen receptor 1): ExTRI2 (2 up, 0 down); PMID 10364196, 17418098
- FANCD2 (FA complementation group D2): ExTRI2; PMID 28634400
- FOXP3 (forkhead box P3): ExTRI2 (2 up, 1 down); PMID 24835996, 30954385, 33426818, 17360565
- FTL (ferritin light chain): ExTRI2; PMID 34765600
- GPR55 (G protein-coupled receptor 55): ExTRI2; PMID 29957399
- GPX4 (glutathione peroxidase 4): ExTRI2 (4 up, 0 down); PMID 35685642, 37720433, 34800882
- HIF1A (hypoxia inducible factor 1 subunit alpha): ExTRI2; PMID 32927797, 31671779, 35713568
- HOXA9 (homeobox A9): ExTRI2 (2 up, 0 down); PMID 33967269
- IGHE (immunoglobulin heavy constant epsilon): ExTRI2 (2 up, 0 down); PMID 28871603
- IL6 (interleukin 6): ExTRI2 (2 up, 0 down); PMID 25560918, 32440780, 22249179
- KMT2A (lysine methyltransferase 2A): ExTRI2; PMID 33967269
- LCK (LCK proto-oncogene, Src family tyrosine kinase): ExTRI2 (4 up, 0 down); PMID 8557695
- MAFF (MAF bZIP transcription factor F): ExTRI2; PMID 34403373
- MAPKAPK5 (MAPK activated protein kinase 5): ExTRI2; PMID 23685072
- MEIS1 (Meis homeobox 1): ExTRI2 (2 up, 0 down); PMID 33967269
- MLLT1 (MLLT1 super elongation complex subunit): ExTRI2; PMID 33967269
- MLLT10 (MLLT10 histone lysine methyltransferase DOT1L cofactor): ExTRI2; PMID 33967269
- MMP9 (matrix metallopeptidase 9): ExTRI2; PMID 34650217
- MYOD1 (myogenic differentiation 1): ExTRI2 (3 up, 0 down); PMID 21936881
- MYOG (myogenin): ExTRI2 (2 up, 0 down); PMID 21936881
- NMI (N-myc and STAT interactor): ExTRI2; PMID 17406968
- NOL3 (nucleolar protein 3): ExTRI2 (2 up, 0 down); PMID 26464965
- NOS2 (nitric oxide synthase 2): ExTRI2 (5 up, 1 down); PMID 32626711, 33585494, 33644081
- NPHS1 (NPHS1 adhesion molecule, nephrin): ExTRI2; PMID 30699357
- NPPA (natriuretic peptide A): ExTRI2, GEREDB (3 up, 0 down); PMID 16597624
- NR2F6 (nuclear receptor subfamily 2 group F member 6): ExTRI2 (2 up, 0 down); PMID 31324186
- NRF1 (nuclear respiratory factor 1): ExTRI2; PMID 35876654
- PAX6 (paired box 6): ExTRI2 (3 up, 0 down); PMID 22766506
- PGR (progesterone receptor): ExTRI2, GEREDB (2 up, 0 down); PMID 10364196
- PLA2G4A (phospholipase A2 group IVA): ExTRI2 (2 up, 0 down); PMID 27319010, 26162318
- PLAGL2 (PLAG1 like zinc finger 2): ExTRI2; PMID 17551969
- PMAIP1 (phorbol-12-myristate-13-acetate-induced protein 1): ExTRI2; PMID 29174981
- PPARG (peroxisome proliferator activated receptor gamma): ExTRI2; PMID 18096664
- PPP2R5C (protein phosphatase 2 regulatory subunit B'gamma): ExTRI2 (2 up, 0 down); PMID 22354990
- PRKDC (protein kinase, DNA-activated, catalytic subunit): ExTRI2 (4 up, 0 down); PMID 16603769, 16844118
- PRL (prolactin): ExTRI2 (4 up, 0 down); PMID 24075908
- RHO (rhodopsin): ExTRI2 (2 up, 0 down); PMID 22354990
- ROCK1 (Rho associated coiled-coil containing protein kinase 1): ExTRI2; PMID 35525269
- SETDB1 (SET domain bifurcated histone lysine methyltransferase 1): ExTRI2; PMID 30053221
- SLC12A6 (solute carrier family 12 member 6): ExTRI2; PMID 34877495
- SMAD3 (SMAD family member 3): ExTRI2 (2 up, 0 down); PMID 29929422, 29520103
- SOX4 (SRY-box transcription factor 4): ExTRI2, GOA (2 up, 0 down); PMID 26291311
- SOX5 (SRY-box transcription factor 5): GEREDB; PMID 18390577
- SRF (serum response factor): ExTRI2, GEREDB (3 up, 0 down); PMID 15591049
- SRSF5 (serine and arginine rich splicing factor 5): ExTRI2; PMID 29942010
- SUV39H1 (SUV39H1 histone lysine methyltransferase): ExTRI2; PMID 30053221
- TNF (tumor necrosis factor): ExTRI2; PMID 35521658, 28894190
- TP53 (tumor protein p53): ExTRI2 (9 up, 2 down); PMID 23677994, 23624367, 29549519, 32927797, 24621507, 21463657, 22071692, 17728759 and 2 more
- TRIB3 (tribbles pseudokinase 3): ExTRI2 (5 up, 0 down); PMID 29929422, 29520103
- TWIST1 (twist family bHLH transcription factor 1): ExTRI2; PMID 34650217, 24525235
- ULK1 (unc-51 like autophagy activating kinase 1): ExTRI2; PMID 28032867

Repressed targets (32):
- APOC3 (apolipoprotein C3): ExTRI2 (1 up, 1 down); PMID 17996965
- AURKB (aurora kinase B): ExTRI2; PMID 31894128, 26829474
- CASP9 (caspase 9): ExTRI2 (0 up, 2 down); PMID 24427328
- CCL8 (C-C motif chemokine ligand 8): ExTRI2; PMID 28894190
- CD4 (CD4 molecule): ExTRI2; PMID 11275565
- CREB1 (cAMP responsive element binding protein 1): ExTRI2; PMID 10720489
- DDIT3 (DNA damage inducible transcript 3): ExTRI2 (0 up, 2 down); PMID 28032867
- DNMT1 (DNA methyltransferase 1): ExTRI2 (0 up, 4 down); PMID 34558642, 22784989, 29268763, 21266713, 21045206
- EOMES (eomesodermin): ExTRI2 (1 up, 3 down); PMID 23609452
- GMPS (guanosine monophosphate synthase): TRRUST; PMID 21453247
- HDAC3 (histone deacetylase 3): ExTRI2; PMID 22784989
- HDC (histidine decarboxylase): ExTRI2, TRRUST (0 up, 4 down); PMID 17827213
- IFNG (interferon gamma): ExTRI2 (0 up, 2 down); PMID 23609452
- IRF7 (interferon regulatory factor 7): ExTRI2; PMID 30053221
- LRP1 (LDL receptor related protein 1): ExTRI2; PMID 17920016
- MFN1 (mitofusin 1): ExTRI2; PMID 28669827
- MMP14 (matrix metallopeptidase 14): ExTRI2 (1 up, 2 down); PMID 26464124, 34650217
- MYB (MYB proto-oncogene, transcription factor): ExTRI2; PMID 22110127
- MYC (MYC proto-oncogene, bHLH transcription factor): ExTRI2 (4 up, 3 down); PMID 12551922, 22110127, 28819431, 15572685, 32927797, 31665067, 30400007, 37680145 and 4 more
- NOTCH1 (notch receptor 1): ExTRI2 (0 up, 2 down); PMID 17636029
- NOX4 (NADPH oxidase 4): ExTRI2; PMID 36377816
- PLA2G1B (phospholipase A2 group IB): ExTRI2; PMID 6583701
- RAD52 (RAD52 DNA repair protein): ExTRI2; PMID 37595867
- SOD2 (superoxide dismutase 2): ExTRI2, GEREDB (2 up, 1 down); PMID 10393559
- SRSF2 (serine and arginine rich splicing factor 2): ExTRI2; PMID 21157427, 21555914
- STAT3 (signal transducer and activator of transcription 3): ExTRI2, TRRUST (0 up, 3 down); PMID 12551922
- STMN1 (stathmin 1): ExTRI2; PMID 22902274
- TAT (tyrosine aminotransferase): ExTRI2 (1 up, 1 down); PMID 17266559, 11275565
- TERT (telomerase reverse transcriptase): ExTRI2 (0 up, 4 down); PMID 29045464
- TMPRSS11D (transmembrane serine protease 11D): ExTRI2; PMID 24044023
- TP73 (tumor protein p73): ExTRI2; PMID 18499675
- UHRF1 (ubiquitin like with PHD and ring finger domains 1): ExTRI2; PMID 29268763, 35951156

Targets with no sign in the literature, given a positive sign by the database's default rules (44):
- BECN1 (beclin 1): ExTRI2; PMID 31260798
- BIRC2 (baculoviral IAP repeat containing 2): ExTRI2; PMID 22249179
- CA1 (carbonic anhydrase 1): ExTRI2; PMID 34651296
- CA3 (carbonic anhydrase 3): ExTRI2; PMID 34651296
- CA7 (carbonic anhydrase 7): ExTRI2; PMID 34651296
- CAT (catalase): ExTRI2; PMID 36377816
- CCL5 (C-C motif chemokine ligand 5): ExTRI2; PMID 28894190
- CCNB1 (cyclin B1): ExTRI2; PMID 29512702
- CSF3R (colony stimulating factor 3 receptor): ExTRI2; PMID 18239623
- CTNNB1 (catenin beta 1): ExTRI2; PMID 35494070
- CXCL8 (C-X-C motif chemokine ligand 8): ExTRI2, NTNU Curated; PMID 22249179, 25560918
- DPP4 (dipeptidyl peptidase 4): ExTRI2; PMID 32891613
- ESR2 (estrogen receptor 2): ExTRI2; PMID 23857583
- FOXO1 (forkhead box O1): ExTRI2; PMID 28794203
- FOXO3 (forkhead box O3): ExTRI2; PMID 35283423, 37523546
- FTH1 (ferritin heavy chain 1): ExTRI2; PMID 35986817
- GSR (glutathione-disulfide reductase): ExTRI2; PMID 36377816
- HAMP (hepcidin antimicrobial peptide): ExTRI2; PMID 35986817
- HPGDS (hematopoietic prostaglandin D synthase): ExTRI2; PMID 36377816
- IL15 (interleukin 15): ExTRI2; PMID 28894190
- IL2 (interleukin 2): ExTRI2, TRRUST; PMID 11145913, 17360565
- INS (insulin): ExTRI2; PMID 30865899
- KLK3 (kallikrein related peptidase 3): ExTRI2, NTNU Curated; PMID 12717424, 15663989
- MAD2L1 (mitotic arrest deficient 2 like 1): ExTRI2; PMID 15549134
- MAP1LC3A (microtubule associated protein 1 light chain 3 alpha): ExTRI2; PMID 29216538
- MAPRE1 (microtubule associated protein RP/EB family member 1): ExTRI2; PMID 34608293
- MXD1 (MAX dimerization protein 1): ExTRI2; PMID 15549134
- MYCN (MYCN proto-oncogene, bHLH transcription factor): ExTRI2; PMID 14645238
- NBN (nibrin): ExTRI2; PMID 26438602
- NDC80 (NDC80 kinetochore complex component): ExTRI2; PMID 30409912
- NPEPPS (aminopeptidase puromycin sensitive): ExTRI2; PMID 12717424, 11994312
- NRL (neural retina leucine zipper): ExTRI2; PMID 22354990
- NUP62 (nucleoporin 62): ExTRI2; PMID 36190325
- PFKM (phosphofructokinase, muscle): ExTRI2; PMID 29677490
- PFKP (phosphofructokinase, platelet): ExTRI2; PMID 29677490
- RAN (RAN, member RAS oncogene family): ExTRI2; PMID 29040603
- RCHY1 (ring finger and CHY zinc finger domain containing 1): ExTRI2; PMID 14701804
- SCD (stearoyl-CoA desaturase): ExTRI2; PMID 38042310
- TCF4 (transcription factor 4): ExTRI2; PMID 14695187
- TGM5 (transglutaminase 5): ExTRI2; PMID 36916958
- TP53BP1 (tumor protein p53 binding protein 1): ExTRI2; PMID 26446986
- UHRF2 (ubiquitin like with PHD and ring finger domains 2): ExTRI2; PMID 27743347
- UIMC1 (ubiquitin interaction motif containing 1): ExTRI2; PMID 26446986
- XIAP (X-linked inhibitor of apoptosis): ExTRI2; PMID 22249179
